Adenosylcobalamin biosynthesis in Aeromonas hydrophila subsp. hydrophila (strain ATCC 7966 / DSM 30187 / BCRC 13018 / CCUG 14551 / JCM 1027 / KCTC 2358 / NCIMB 9240 / NCTC 8049)

Class: Cofactor biosynthesis

Sub-pathway: precorrin-2 from uroporphyrinogen III
Step 1 of 1: Siroheme synthase 1, gene cysG1 (AHA_2578), UniProt A0KLD7, EC 2.1.1.107, 1.3.1.76, 4.99.1.4
  uroporphyrinogen III + 2 S-adenosyl-L-methionine = precorrin-2 + 2 S-adenosyl-L-homocysteine + H(+) [RHEA:32459]
  precorrin-2 + NAD(+) = sirohydrochlorin + NADH + 2 H(+) [RHEA:15613]
  siroheme + 2 H(+) = sirohydrochlorin + Fe(2+) [RHEA:24360]
  Evidence for the pathway: by sequence model
Step 1 of 1: Siroheme synthase 2, gene cysG2 (AHA_3568), UniProt A0KP37, EC 2.1.1.107, 1.3.1.76, 4.99.1.4
  uroporphyrinogen III + 2 S-adenosyl-L-methionine = precorrin-2 + 2 S-adenosyl-L-homocysteine + H(+) [RHEA:32459]
  precorrin-2 + NAD(+) = sirohydrochlorin + NADH + 2 H(+) [RHEA:15613]
  siroheme + 2 H(+) = sirohydrochlorin + Fe(2+) [RHEA:24360]
  Evidence for the pathway: by sequence model
Step 1 of 1: Siroheme synthase 3, gene cysG3 (AHA_4121), UniProt A0KQJ4, EC 2.1.1.107, 1.3.1.76, 4.99.1.4
  uroporphyrinogen III + 2 S-adenosyl-L-methionine = precorrin-2 + 2 S-adenosyl-L-homocysteine + H(+) [RHEA:32459]
  precorrin-2 + NAD(+) = sirohydrochlorin + NADH + 2 H(+) [RHEA:15613]
  siroheme + 2 H(+) = sirohydrochlorin + Fe(2+) [RHEA:24360]
  Evidence for the pathway: by sequence model

Sub-pathway: sirohydrochlorin from precorrin-2
Step 1 of 1: Siroheme synthase 1, gene cysG1 (AHA_2578), UniProt A0KLD7, EC 2.1.1.107, 1.3.1.76, 4.99.1.4
  uroporphyrinogen III + 2 S-adenosyl-L-methionine = precorrin-2 + 2 S-adenosyl-L-homocysteine + H(+) [RHEA:32459]
  precorrin-2 + NAD(+) = sirohydrochlorin + NADH + 2 H(+) [RHEA:15613]
  siroheme + 2 H(+) = sirohydrochlorin + Fe(2+) [RHEA:24360]
  Function: Multifunctional enzyme that catalyzes the SAM-dependent methylations of uroporphyrinogen III at position C-2 and C-7 to form precorrin-2 via precorrin-1. Then it catalyzes the NAD-dependent ring dehydrogenation of precorrin-2 to yield sirohydrochlorin. Finally, it catalyzes the ferrochelation of sirohydrochlorin to yield siroheme.
  Evidence for the pathway: by sequence model
Step 1 of 1: Siroheme synthase 2, gene cysG2 (AHA_3568), UniProt A0KP37, EC 2.1.1.107, 1.3.1.76, 4.99.1.4
  uroporphyrinogen III + 2 S-adenosyl-L-methionine = precorrin-2 + 2 S-adenosyl-L-homocysteine + H(+) [RHEA:32459]
  precorrin-2 + NAD(+) = sirohydrochlorin + NADH + 2 H(+) [RHEA:15613]
  siroheme + 2 H(+) = sirohydrochlorin + Fe(2+) [RHEA:24360]
  Evidence for the pathway: by sequence model
Step 1 of 1: Siroheme synthase 3, gene cysG3 (AHA_4121), UniProt A0KQJ4, EC 2.1.1.107, 1.3.1.76, 4.99.1.4
  uroporphyrinogen III + 2 S-adenosyl-L-methionine = precorrin-2 + 2 S-adenosyl-L-homocysteine + H(+) [RHEA:32459]
  precorrin-2 + NAD(+) = sirohydrochlorin + NADH + 2 H(+) [RHEA:15613]
  siroheme + 2 H(+) = sirohydrochlorin + Fe(2+) [RHEA:24360]
  Function: Multifunctional enzyme that catalyzes the SAM-dependent methylations of uroporphyrinogen III at position C-2 and C-7 to form precorrin-2 via precorrin-1. Then it catalyzes the NAD-dependent ring dehydrogenation of precorrin-2 to yield sirohydrochlorin. Finally, it catalyzes the ferrochelation of sirohydrochlorin to yield siroheme.
  Evidence for the pathway: by sequence model
